EC 4.2.2.1: hyaluronate lyase (BRENDA) (part 6 of 6)
Reaction: [hyaluronate]n = (4-deoxy-beta-D-gluc-4-enuronosyl)-N-acetyl-D-glucosamine-[hyaluronate]n-m-1 + 2 3-(4-deoxy-beta-D-gluc-4-enuronosyl)-N-acetyl-D-glucosamine + hyaluronate

Cloning:
- 293 cells stably express Hyal-2; Homo sapiens [Harada 2007]
- cloning overexpression, and purification of SagHL and its different fragments/domains; Streptococcus agalactiae [Akhtar 2006]
- cloning, overexpression and purification of the C-terminal domain swapped chimeras of SpnHL and SagHL (hyaluronate lyase from Streptococcus agalactiae), modified enzyme SpnHLv/SagHLv (where the size of linker connecting the alpha-domain to C-terminal domain is enlarged by two amino acid); Streptococcus pneumoniae [Akhtar 2007]
- complementation of an enzyme-deficient mutant strain by expression of hysA; Staphylococcus aureus [Makris 2004]
- DNA and amino acid sequence determination and analysis, recombinant expression of wild-type and truncation and point mutant enzymes in Escherichia coli strain BL21(DE3) using plasmid pSF49; Streptococcus pyogenes phage H4489A [Singh 2014]
- DNA sequence determination and analysis, expression of wild-type and mutant enzymes in Escherichia coli; Streptococcus agalactiae [Pritchard 2000]
- expressed in Escherichia coli TOP10; Streptococcus pyogenes serotype M4, Streptococcus pyogenes MGAS10750, Streptococcus pyogenes serotype M1, Streptococcus pyogenes MGAS5005, Streptococcus pyogenes MGAS10270, Streptococcus pyogenes MGAS315, Streptococcus pyogenes serotype M3, Streptococcus pyogenes str. Manfredo, Streptococcus pyogenes MGAS10394, Streptococcus pyogenes MGAS9429, Streptococcus pyogenes MGAS8232, Streptococcus pyogenes MGAS6180, Streptococcus pyogenes NZ131, Streptococcus pyogenes [Hynes 2009]
- expression in Escherichia coli; Streptococcus agalactiae, Cutibacterium acnes, Streptococcus pyogenes phage H4489A, Streptococcus equi subsp. zooepidemicus, Streptococcus pneumoniae [Gase 1998, Steiner 1997, Yang 2006, Sun 2015, Kasparova 2018]
- expression in Escherichia coli BL21(DE3); Streptococcus pyogenes phage H4489A [Baker 2002]
- expression in Escherichia coli resulting in different protein sizes; Streptococcus pneumoniae [Akhtar 2004]
- gene hyl, distribution, genetic diversity, and variable expression within the Streptococcus suis population, 309 isolates of different serotypes, geographic sources, and clinical backgrounds, overview; Streptococcus suis [King 2004]
- gene hyl, DNA and amino acid sequence determination and analysis, overexpression of His-tagged enzyme in Escherichia coli strain BL21(DE3); Streptococcus suis [Allen 2004]
- gene Hyl, recombinant expression of His-tagged enzyme in Escherichia coli strain BL21(DE3); Streptococcus suis [Khan 2013]
- His-tagged version expressed in Escherichia coli BL21(DE3); Streptococcus equi subsp. equi 4047 [Lindsay 2009]
- Hyal-1/293 and Hyal-1/CD44/293 are stably overexpressing Hyal-1. The expressed Hyal-1 is not only accumulated intracellularly, but is also secreted to the outside of the cells; Homo sapiens [Harada 2007]
- overexpression of fully functional truncated wild-type and mutant enzymes in Escherichia coli; Streptococcus pneumoniae [Li 2000]
- overexpression of His-tagged enzyme in Escherichia coli; Streptococcus pneumoniae [Akhtar 2003]
- overexpression of His-tagged enzyme in Escherichia coli strain BL21(DE3); Streptococcus pyogenes phage H10403 [Mishra 2006]
- overexpression of mutant Y408F in Escherichia coli; Streptococcus pneumoniae [Jedrzejas 2002]
- overexpression of the enzymes from strains 3502 and 4755 in Escherichia coli; Streptococcus agalactiae [Mello 2002]
- overexpression of wild-type and mutant enzymes in Escherichia coli; Streptococcus pneumoniae [Kelly 2001]
- overexpression of wild-type and mutant enzymes in Escherichia coli BL21(DE3); Streptococcus pneumoniae [Nukui 2003]
- recombinant expression of the C-terminally His6-tagged enzyme in Escherichia coli strain BL21(DE3)/pET30b-hylp; Streptococcus pyogenes phage H4489A [El-Safory 2011]

Purification:
- cloning overexpression, and purification of SagHL and its different fragments/domains; Streptococcus agalactiae [Akhtar 2006]
- cloning, overexpression and purification of the C-terminal domain swapped chimeras of SpnHL and SagHL, modified enzyme SpnHLv/SagHLv (where the size of linker connecting the alpha-domain to C-terminal domain is enlarged by two amino acid); Streptococcus pneumoniae [Akhtar 2007]
- from a culture broth; Neobacillus niacini [Kurata 2015]
- isolated N-terminal domain from purified recombinant native enzyme; Streptococcus pneumoniae [Akhtar 2003]
- native enzyme from serotype 7 to over 95% purity, recombinant His-tagged enzyme from Escherichia coli strain BL21(DE3); Streptococcus suis [Allen 2004]
- partial, isoenzyme A, B and C; Staphylococcus aureus [Abramson 1973]
- partially, recombinant enzyme from Escherichia coli; Streptococcus pyogenes phage H4489A [Baker 2002]
- purification from the supernatant by ammonium sulfate fractionation, Q Sepharose Fast Flow, and Sephadex G-100 chromatography; Arthrobacter globiformis [Zhu 2017]
- recombinant enzyme; Streptococcus agalactiae, Streptococcus pneumoniae [Gase 1998, Jedrzejas 1998b]
- recombinant enzyme from Escherichia coli; Streptococcus agalactiae [Mello 2002]
- recombinant His-tagged enzyme 53.4fold from Escherichia coli strain BL21(DE3) by nickel affinity chromatography and cation exchange chromatography; Streptococcus pyogenes phage H4489A [El-Safory 2011]
- recombinant His-tagged enzyme from Escherichia coli strain BL21(DE3) by nickel affinity chomatography, dialysis, gel filtration and ultrafiltration; Streptococcus suis [Khan 2013]
- recombinant His-tagged enzyme from Escherichia coli strain BL21(DE3) to homogeneity by ion exchange and nickel affinity chromatography, and gel filtration; Streptococcus pyogenes phage H10403 [Mishra 2006]
- recombinant wild-type and mutant enzymes from Escherichia coli; Streptococcus pneumoniae, Streptococcus agalactiae, Streptococcus pyogenes phage H4489A [Kelly 2001, Pritchard 2000, Singh 2014]
- type 24, strain G54; Streptococcus pyogenes [Gerlach 1972b]

Application:
- analysis (application for the specific determination of hyaluronan concentration); Streptococcus pyogenes phage H4489A [Yang 2006]
- degradation (use of biocompatible magnetic macroporous bead cellulose functionalised with hyaluronan lyase for controlled fragmetation of hyaluronan. Immobilisation of enzyme on macroporous bead cellulose via reductive amination or macroporous bead cellulose with fixed iminodiacetic acid via a His8-tag has minimal impact on its catalytic activity. The carrier with with fixed iminodiacetic acid shows excellent operational and storage stability, and both carriers enable reproducible time-controlled fragmentation of highly viscous high moleculare weight hyaluronan solutions, yielding hyaluronan fragments of appropriate molecular weight); Streptococcus pneumoniae [Kasparova 2018]
- medicine (Streptococcus suis hyaluronate lyase does not represent a critical virulence factor in its active form. Exogenous hyaluronic acid appears to modulate several virulence determinants of the bacterium, in addition to promote inflammation); Streptococcus suis [Haas 2015]
- medicine (antitumor activity and overall survival of mice bearing highly aggessive tumors are significantly improved by codelivery of oncolytic adenovirus and hyaluronidase when compared with either of the monotherapy-treated groups, and it may prove to be a potent and novel approach to treating patients with cancer); Homo sapiens [Ganesh 2008]
- medicine (as compared to bovine-derived enzyme cumulase is safe and effective in an intracytoplasmic sperm injection treatment program and can provide comparable if not improved parameters, including fertilization and embryo developmental rates); Homo sapiens [Taylor 2006]
- medicine (distribution of hyaluronate lyase-producing Streptococcus pneumoniae among invasive, noninvasive and carriage isolates from patients and carriers. A total of 100 isolates from various clinical samples all possessed the Hyl gene. Ninety-six isolates including 34 carriage isolates were positive for production of hyaluronate lyase. Four hyaluronate lyase-negative isolates are from blood (2 isolates) and sputum (2 isolates). No significant association is detected among hyaluronate lyase production and bacterial characteristics except for colonial morphology); Streptococcus pneumoniae [Yusof 2015]
- medicine (safe and effective in an intracytoplasmic sperm injection treatment program); Bos taurus [Taylor 2006]
- medicine (the enzyme can be used as a vaccine); Streptococcus pneumoniae [Akhtar 2004]
- medicine (transient perfusion induces acute hypoxia and may limit the radiotherapy response and induce drug resistance. Hyaluronidase improves perfusion in human osteosarcoma xenografts grown orthotopically and in dorsal skinfold chambers); Bos taurus [Tufto 2007]
- pharmacology (enzyme can be used for production of pharmaceuticals as an alternative to bovine testicular hyaluronidase, BTH, because the production of BTH is stopped due to risk of BSE); Streptococcus agalactiae [Oettl 2003]
- pharmacology (enzyme is a target for development of antimicrobial agents); Streptococcus pneumoniae [Ponnuraj 2000]
- pharmacology (enzyme is a target for inhibitor design); Streptococcus pneumoniae [Akhtar 2003]
- pharmacology (in vitro microbial hyaluronate lyase is able to split the hyaluronic acid in atherosclerotic plaques under release of calcium deposits and reduces in vivo the development of atherosclerotic lesions in hyperlipidaemic rabbits); Streptococcus agalactiae [Ozegowski 2008]
- pharmacology (the enzyme is a target for structure-based design of selective inhibitors as drugs in bacterial infection therapy); Streptococcus pneumoniae [Akhtar 2004]
- pharmacology the enzyme is a target for structure-based design of selective inhibitors as drugs in bacterial infection therapy; Streptococcus agalactiae [Botzki 2005]
- synthesis (enzymatic production of fully O-sulfated oligosaccharides by large scale depolymerization of hyaluronan polymer); Streptomyces hyalurolyticus [Suzuki 2001]

Names used:
- from commercial pharmaceutical preparations Neopermease and Hylase Dessau; Streptococcus agalactiae [Oettl 2003]
- the enzyme belongs to the CAZY polysaccharide lyase family 16; Streptococcus pyogenes phage H4489A [Stern 2006]
- the enzyme belongs to the polysaccharide lyase family 8; Streptococcus agalactiae, Streptococcus pneumoniae [Stern 2006]
- acidic hyase; Mus musculus, Homo sapiens [Reese 2010]
- bacterial HAse; Streptomyces hyalurolyticus [Okorukwu 2003]
- bacterial hyaluronidase; Streptomyces hyalurolyticus [Okorukwu 2003]
- bacterial spreading factor; Streptococcus pneumoniae [Li 2000]
- bacteriophage-associated hyaluronate lyase; Streptococcus pyogenes phage H10403 [Mishra 2006]
- Cumulase; Homo sapiens [Taylor 2006]
- GBS HA lyase; Streptococcus agalactiae [Kuehn 2004]
- GBS hyase; Streptococcus sp. [Baker 2000]
- h-SD; Streptococcus dysgalactiae [Suzuki 2002]
- h-SH; Streptomyces hyalurolytics [Suzuki 2002]
- HA lyase; Streptococcus pyogenes phage H4489A [El-Safory 2011]
- HL; Streptococcus pneumoniae, Streptococcus agalactiae [Rigden 2003, Akhtar 2004]
- Hyal; Streptococcus agalactiae, Streptococcus pneumoniae, Streptococcus pyogenes phage H4489A [Stern 2006, Rigden 2006a, Braun 2011]
- Hyal-1; Homo sapiens [Harada 2007]
- Hyal-2; Homo sapiens [Harada 2007]
- HYAL1; Homo sapiens [Harada 2007]
- Hyal2; Homo sapiens [Harada 2007]
- HYAL3; Mus musculus, Homo sapiens [Reese 2010]
- hyaluronan lyase; Streptomyces hyalurolyticus, Streptococcus pneumoniae, Streptococcus agalactiae [Okorukwu 2003, Joshi 2009, Braun 2011]
- hyaluronate lyase; Streptococcus agalactiae, Streptococcus equi subsp. equi 4047, Streptococcus pyogenes phage H4489A [Ozegowski 2008, Lindsay 2009, El-Safory 2011]
- hyaluronate lyase HylA; Streptococcus pyogenes serotype M4, Streptococcus pyogenes MGAS10750, Streptococcus pyogenes serotype M1, Streptococcus pyogenes MGAS5005, Streptococcus pyogenes MGAS10270, Streptococcus pyogenes MGAS315, Streptococcus pyogenes serotype M3, Streptococcus pyogenes str. Manfredo, Streptococcus pyogenes MGAS10394, Streptococcus pyogenes MGAS9429, Streptococcus pyogenes MGAS8232, Streptococcus pyogenes MGAS6180, Streptococcus pyogenes NZ131, Streptococcus pyogenes [Hynes 2009]
- hyaluronate lyase HylP2; Streptococcus pyogenes phage H10403 [Mishra 2009]
- hyaluronidase; Paracoccidioides brasiliensis, Streptomyces hyalurolyticus, Streptococcus suis, Homo sapiens [de Assis 2003, Suzuki 2001, King 2004, Allen 2004, Ganesh 2008]
- hyaluronidase 3; Mus musculus, Homo sapiens [Reese 2010]
- hyaluronidase SD; Streptococcus dysgalactiae [Suzuki 2002]
- hyaluronidase SH; Streptomyces hyalurolytics [Suzuki 2002]
- hyaluronidase-1; Homo sapiens [Harada 2007]
- hyaluronidase-2; Homo sapiens [Harada 2007]
- hyaluronoglucosaminidase-1; Homo sapiens [Harada 2007]
- hyaluronoglucosaminidase-2; Homo sapiens [Harada 2007]
- HYase; Bos taurus, Mus musculus, Homo sapiens [Taylor 2006, Reese 2010]
- HylA7; Streptococcus suis [Allen 2004]
- hylB; Streptococcus equi subsp. zooepidemicus [Sun 2015]
- hylB4755; Streptococcus agalactiae [Salmen 2005, Botzki 2005]
- HylP; Streptococcus pyogenes phage H4489A [Stern 2006, Singh 2014]
- Hylp2; Streptococcus pyogenes phage H10403 [Mishra 2006]
- LUCA-1; Homo sapiens [Harada 2007]
- LUCA-2; Homo sapiens [Harada 2007]
- protein SEQ2045; Streptococcus equi subsp. equi 4047 [Lindsay 2009]
- rHuPH20; Homo sapiens [Taylor 2006, Ganesh 2008]
- SagHL; Streptococcus agalactiae [Li 2001b, Akhtar 2006]
- SagHyal; Streptococcus agalactiae [Rigden 2006b]
- SP_0314; Streptococcus pneumoniae [Li 2015]
- spnHL; Streptococcus pneumoniae [Li 2000, Jedrzejas 2002, Akhtar 2003, Nukui 2003, Akhtar 2007, Zheng 2012, Zheng 2013]
- SpnHyal; Streptococcus pneumoniae [Rigden 2006b]
- spreading factor; Streptococcus pneumoniae [Hynes 2000, Li 2001a]

Organism:
- serotype III GBS strain 3502; Streptococcus agalactiae [Pritchard 2000]

Specific activity (µmol/min/mg):
- activity of wild-type and mutant enzymes in diameter of clear zone produced on HA plates in centimeters; Streptococcus agalactiae [Pritchard 2000]

pH Optimum:
- 5; Streptococcus agalactiae [Botzki 2005]
- 6.8 assay at; Streptococcus agalactiae [Pritchard 2000]

IC50 (mM):
- 0.005 0.16 IC50 at enzyme optimum pH 5.0 is 0.16 mM, and 0.005 mM at physiological pH 7.4 Streptococcus agalactiae 1,3-diacetyl-benzimidazole-2-thione 0.16 0.31 IC50 at enzyme optimum pH 5.0 is 0.31 mM, and 0.16 mM at physiological pH 7.4 Streptococcus agalactiae (2E)-1-furan-2-yl-3-(4-nitrophenyl)prop-2-en-1-one 0.9 0.37 IC50 at enzyme optimum pH 5.0 is 0.37 mM, and 0.90 mM at physiological pH 7.4 Streptococcus agalactiae 2,2'-benzene-1,4-diyldiacetic acid; Streptococcus agalactiae [Botzki 2005]

References:
[Abramson 1973] Abramson, C. Staphylococcal hyaluronate lyase (1973), Contrib. Microbiol. Immunol., 1, 376-389.
[Gerlach 1972b] Gerlach, D.; Köhler, W. Hyaluronatlyase von Streptococcus pyogenes. I. Bildung und Isolierung (1972), Zentralbl. Bakteriol. Parasitenkd. Infektionskr. Hyg., 221, 166-172.
[Gase 1998] Gase, K.; Ozegowski, J.; Malke, H. The Streptococcus agalactiae hylB gene encoding hyaluronate lyase: completion of the sequence and expression analysis (1998), Biochim. Biophys. Acta, 1398, 86-98.
[Steiner 1997] Steiner, B.; Romero-Steiner, S.; Cruce, D.; George, R. Cloning and sequencing of the hyaluronate lyase gene from Propionibacterium acnes (1997), Can. J. Microbiol., 43, 315-321.
[Jedrzejas 1998b] Jedrzejas, M.J.; Mewbourne, R.B.; Chantalat, L.; McPherson, D.T. Expression and purification of Streptococcus pneumoniae hyaluronate lyase from Escherichia coli (1998), Protein Expr. Purif., 13, 83-89.
[Suzuki 2002] Suzuki, K.; Terasaki, Y.; Uyeda, M. Inhibition of hyaluronidases and chondroitinases by fatty acids (2002), J. Enzyme Inhib. Med. Chem., 17, 183-186.
[Okorukwu 2003] Okorukwu, O.; Vercruysse, K.P. Effects of ascorbic acid and analogs on the activity of testicular hyaluronidase and hyaluronan lyase on hyaluronan (2003), J. Enzyme Inhib. Med. Chem., 18, 377-382.
[de Assis 2003] de Assis, C.M.; Gandra, R.F.; Gambale, W.; Shimizu, M.T.; Paula, C.R. Biosynthesis of chondroitinase and hyaluronidase by different strains of Paracoccidioides brasiliensis (2003), J. Med. Microbiol., 52, 479-481.
[Baker 2000] Baker, J.R.; Pritchard, D.G. Action pattern and substrate specificity of the hyaluronan lyase from group B streptococci (2000), Biochem. J., 348, 465-471.
[Baker 2002] Baker, J.R.; Dong, S.; Pritchard, D.G. The hyaluronan lyase of Streptococcus pyogenes bacteriophage H4489A (2002), Biochem. J., 365, 317-322.
[Li 2000] Li, S.; Kelly, S.J.; Lamani, E.; Ferraroni, M.; Jedrzejas, M.J. Structural basis of hyaluronan degradation by Streptococcus pneumoniae hyaluronate lyase (2000), EMBO J., 19, 1228-1240.
[Oettl 2003] Oettl, M.; Hoechstetter, J.; Asen, I.; Bernhardt, G.; Buschauer, A. Comparative characterization of bovine testicular hyaluronidase and a hyaluronate lyase from Streptococcus agalactiae in pharmaceutical preparations (2003), Eur. J. Pharm. Sci., 18, 267-277.
[Hynes 2000] Hynes, W.L.; Walton, S.L. Hyaluronidases of Gram-positive bacteria (2000), FEMS Microbiol. Lett., 183, 201-207.
[Kelly 2001] Kelly, S.J.; Taylor, K.B.; Li, S.; Jedrzejas, M.J. Kinetic properties of Streptococcus pneumoniae hyaluronate lyase (2001), Glycobiology, 11, 297-304.
[Suzuki 2001] Suzuki, A.; Toyoda, H.; Toida, T.; Imanari, T. Preparation and inhibitory activity on hyaluronidase of fully O-sulfated hyaluro-oligosaccharides (2001), Glycobiology, 11, 57-64.
[Li 2001a] Li, S.; Taylor, K.B.; Kelly, S.J.; Jedrzejas, M.J. Vitamin C inhibits the enzymatic activity of Streptococcus pneumoniae hyaluronate lyase (2001), J. Biol. Chem., 276, 15125-15130.
[Li 2001b] Li, S.; Jedrzejas, M.J. Hyaluronan binding and degradation by Streptococcus agalactiae hyaluronate lyase (2001), J. Biol. Chem., 276, 41407-41416.
[Jedrzejas 2002] Jedrzejas, M.J.; Mello, L.V.; de Groot, B.L.; Li, S. Mechanism of hyaluronan degradation by Streptococcus pneumoniae hyaluronate lyase. Structures of complexes with the substrate (2002), J. Biol. Chem., 277, 28287-28297.
[Mello 2002] Mello, L.V.; De Groot, B.L.; Li, S.; Jedrzejas, M.J. Structure and flexibility of Streptococcus agalactiae hyaluronate lyase complex with its substrate. Insights into the mechanism of processive degradation of hyaluronan (2002), J. Biol. Chem., 277, 36678-36688.
[Akhtar 2003] Akhtar, M.S.; Bhakuni, V. Streptococcus pneumoniae hyaluronate lyase contains two non-cooperative independent folding/unfolding structural domains: characterization of functional domain and inhibitors of enzyme (2003), J. Biol. Chem., 278, 25509-25516.
[Nukui 2003] Nukui, M.; Taylor, K.B.; McPherson, D.T.; Shigenaga, M.K.; Jedrzejas, M.J. The function of hydrophobic residues in the catalytic cleft of Streptococcus pneumoniae hyaluronate lyase. Kinetic characterization of mutant enzyme forms (2003), J. Biol. Chem., 278, 3079-3088.
[Rigden 2003] Rigden, D.J.; Jedrzejas, M.J. Structures of Streptococcus pneumoniae hyaluronate lyase in complex with chondroitin and chondroitin sulfate disaccharides. Insights into specificity and mechanism of action (2003), J. Biol. Chem., 278, 50596-50606.
[Ponnuraj 2000] Ponnuraj, K.; Jedrzejas, M.J. Mechanism of hyaluronan binding and degradation: structure of Streptococcus pneumoniae hyaluronate lyase in complex with hyaluronic acid disaccharide at 1.7 A resolution (2000), J. Mol. Biol., 299, 885-895.
[Pritchard 2000] Pritchard, D.G.; Trent, J.O.; Zhang, P.; Egan, M.L.; Baker, J.R. Characterization of the active site of group B streptococcal hyaluronan lyase (2000), Proteins Struct. Funct. Genet., 40, 126-134.
[Kuehn 2004] Kuehn, A.V.; Ozegowski, J.H.; Peschel, G.; Neubert, R.H. Complementary exploration of the action pattern of hyaluronate lyase from Streptococcus agalactiae using capillary electrophoresis, gel-permeation chromatography and viscosimetric measurements (2004), Carbohydr. Res., 339, 2541-2547.
[Stern 2006] Stern, R.; Jedrzejas, M.J. Hyaluronidases: their genomics, structures, and mechanisms of action (2006), Chem. Rev., 106, 818-839.
[Akhtar 2004] Akhtar, M.S.; Bhakuni, V. Streptococcus pneumoniae hyaluronate lyase: an overview (2004), Curr. Sci., 86, 285-295.
[King 2004] King, S.J.; Allen, A.G.; Maskell, D.J.; Dowson, C.G.; Whatmore, A.M. Distribution, genetic diversity, and variable expression of the gene encoding hyaluronate lyase within the Streptococcus suis population (2004), J. Bacteriol., 186, 4740-4747.
[Mishra 2006] Mishra, P.; Akhtar, M.S.; Bhakuni, V. Unusual structural features of the bacteriophage-associated hyaluronate lyase (hylp2) (2006), J. Biol. Chem., 281, 7143-7150.
[Rigden 2006a] Rigden, D.J.; Littlejohn, J.E.; Joshi, H.V.; de Groot, B.L.; Jedrzejas, M.J. Alternate structural conformations of Streptococcus pneumoniae hyaluronan lyase: insights into enzyme flexibility and underlying molecular mechanism of action (2006), J. Mol. Biol., 358, 1165-1178.
[Allen 2004] Allen, A.G.; Lindsay, H.; Seilly, D.; Bolitho, S.; Peters, S.E.; Maskell, D.J. Identification and characterisation of hyaluronate lyase from Streptococcus suis (2004), Microb. Pathog., 36, 327-335.
[Makris 2004] Makris, G.; Wright, J.D.; Ingham, E.; Holland, K.T. The hyaluronate lyase of Staphylococcus aureus - a virulence factor? (2004), Microbiology, 150, 2005-2013.
[Salmen 2005] Salmen, S.; Hoechstetter, J.; Kaesbauer, C.; Paper, D.H.; Bernhardt, G.; Buschauer, A. Sulphated oligosaccharides as inhibitors of hyaluronidases from bovine testis, bee venom and Streptococcus agalactiae (2005), Planta Med., 71, 727-732.
[Botzki 2005] Botzki, A.; Salmen, S.; Bernhardt, G.; Buschauer, A.; Dove, S. Structure-based design of bacterial hyaluronan lyase inhibitors (2005), QSAR Comb. Sci., 24, 458-469.
[Tufto 2007] Tufto, I.; Hansen, R.; Byberg, D.; Nygaard, K.H.; Tufto, J.; Davies, C.d.e.L. The effect of collagenase and hyaluronidase on transient perfusion in human osteosarcoma xenografts grown orthotopically and in dorsal skinfold chambers (2007), Anticancer Res., 27, 1475-1481.
[Akhtar 2007] Akhtar, M.S.; Bhakuni, V. Role of ionic interactions and linker in the domain interaction and modulation of functional activity of hyaluronate lyases (2007), Biochem. Biophys. Res. Commun., 353, 286-292.
[Yang 2006] Yang, P.; Lee, C. Purification of recombinant hyaluronan lyase of Streptococcus pyogenes bacteriophage H4489A expressed in Escherichia coli and its application for the specific determination of hyaluronan concentration (2006), Carbohydr. Polym., 65, 159-164.
[Taylor 2006] Taylor, T.H.; Elliott, T.; Colturato, L.F.; Straub, R.J.; Mitchell-Leef, D.; Nagy, Z.P. Comparison of bovine- and recombinant human-derived hyaluronidase with regard to fertilization rates and embryo morphology in a sibling oocyte model: a prospective, blinded, randomized study (2006), Fertil. Steril., 85, 1544-1546.
[Rigden 2006b] Rigden, D.J.; Botzki, A.; Nukui, M.; Mewbourne, R.B.; Lamani, E.; Braun, S.; von Angerer, E.; Bernhardt, G.; Dove, S.; Buschauer, A.; Jedrzejas, M.J. Design of new benzoxazole-2-thione-derived inhibitors of Streptococcus pneumoniae hyaluronan lyase: structure of a complex with a 2-phenylindole (2006), Glycobiology, 16, 757-765.
[Akhtar 2006] Akhtar, M.S.; Krishnan, M.Y.; Bhakuni, V. Insights into the mechanism of action of hyaluronate lyase: role of C-terminal domain and Ca2+ in the functional regulation of enzyme (2006), J. Biol. Chem., 281, 28336-28344.
[Harada 2007] Harada, H.; Takahashi, M. CD44-dependent intracellular and extracellular catabolism of hyaluronic acid by hyaluronidase-1 and -2 (2007), J. Biol. Chem., 282, 5597-5607.
[Ganesh 2008] Ganesh, S.; Gonzalez-Edick, M.; Gibbons, D.; Van Roey, M.; Jooss, K. Intratumoral coadministration of hyaluronidase enzyme and oncolytic adenoviruses enhances virus potency in metastatic tumor models (2008), Clin. Cancer Res., 14, 3933-3941.
[Ozegowski 2008] Ozegowski, J.H.; Presselt, N.; Haertl, A.; Bocker, T.; Saenger, J.; Schmidt, A.; Willing, K.; Mueller, P.J. Anti-atherosclerotic effect of microbial hyaluronate lyase from group B streptococci (2008), Pharmazie, 63, 601-605.
[Mishra 2009] Mishra, P.; Bhakuni, V. Self-assembly of bacteriophage-associated hyaluronate lyase (HYLP2) into an enzymatically active fibrillar film (2009), J. Biol. Chem., 284, 5240-5249.
[Hynes 2009] Hynes, W.; Johnson, C.; Stokes, M. A single nucleotide mutation results in loss of enzymatic activity in the hyaluronate lyase gene of Streptococcus pyogenes (2009), Microb. Pathog., 47, 308-313.
[Lindsay 2009] Lindsay, A.M.; Zhang, M.; Mitchell, Z.; Holden, M.T.; Waller, A.S.; Sutcliffe, I.C.; Black, G.W. The Streptococcus equi prophage-encoded protein SEQ2045 is a hyaluronan-specific hyaluronate lyase that is produced during equine infection (2009), Microbiology, 155, 443-449.
[Joshi 2009] Joshi, H.; Jedrzejas, M.; De Groot, B. Domain motions of hyaluronan lyase underlying processive hyaluronan translocation (2009), Proteins, 76, 30-46.
[El-Safory 2011] El-Safory, N.; Lee, G.; Lee, C. Characterization of hyaluronate lyase from Streptococcus pyogenes bacteriophage H4489A (2011), Carbohydr. Polym., 84, 1182-1191.
[Braun 2011] Braun, S.; Botzki, A.; Salmen, S.; Textor, C.; Bernhardt, G.; Dove, S.; Buschauer, A. Design of benzimidazole- and benzoxazole-2-thione derivatives as inhibitors of bacterial hyaluronan lyase (2011), Eur. J. Med. Chem., 46, 4419-4429.
[Reese 2010] Reese, K.L.; Aravindan, R.G.; Griffiths, G.S.; Shao, M.; Wang, Y.; Galileo, D.S.; Atmuri, V.; Triggs-Raine, B.L.; Martin-Deleon, P.A. Acidic hyaluronidase activity is present in mouse sperm and is reduced in the absence of SPAM1: evidence for a role for hyaluronidase 3 in mouse and human sperm (2010), Mol. Reprod. Dev., 77, 759-772.
[Khan 2013] Khan, A.H.; Mohamed Omar, Y.M.; Kakar, M.A.; Bangulzai, N. Crystallization and preliminary crystallographic analysis of recombinant hyaluronate lyase from Streptococcus suis (2013), Acta Crystallogr. Sect. F, 69, 673-675.
[Singh 2014] Singh, S.K.; Malhotra, S.; Akhtar, M.S. Characterization of hyaluronic acid specific hyaluronate lyase (HylP) from Streptococcus pyogenes (2014), Biochimie, 102, 203-210.
[Zheng 2012] Zheng, M.; Zhang, H.; Xu, D. Initial events in the degradation of hyaluronan catalyzed by hyaluronate lyase from Spectrococcus pneumoniae: QM/MM simulation (2012), J. Phys. Chem. B, 116, 11166-11172.
[Zheng 2013] Zheng, M.; Xu, D. Catalytic mechanism of hyaluronate lyase from Spectrococcus pneumonia: quantum mechanical/molecular mechanical and density functional theory studies (2013), J. Phys. Chem. B, 117, 10161-10172.
[Zhu 2017] Zhu, C.; Zhang, J.; Li, L.; Zhang, J.; Jiang, Y.; Shen, Z.; Guan, H.; Jiang, X. Purification and characterization of hyaluronate lyase from Arthrobacter globiformis A152 (2017), Appl. Biochem. Biotechnol., 182, 216-228 .
[Haas 2015] Haas, B.; Vaillancourt, K.; Bonifait, L.; Gottschalk, M.; Grenier, D. Hyaluronate lyase activity of Streptococcus suis serotype 2 and modulatory effects of hyaluronic acid on the bacteriums virulence properties (2015), BMC Res. Notes, 8, 722 .
[Sun 2015] Sun, X.; Wang, Z.; Bi, Y.; Wang, Y.; Liu, H. Genetic and functional characterization of the hyaluronate lyase HylB and the beta-N-acetylglucosaminidase HylZ in Streptococcus zooepidemicus (2015), Curr. Microbiol., 70, 35-42 .
[Li 2015] Li, F.; Xu, D. Functional role of R462 in the degradation of hyaluronan catalyzed by hyaluronate lyase from Streptococcus pneumoniae (2015), J. Mol. Model., 21, 196 .
[Kurata 2015] Kurata, A.; Matsumoto, M.; Kobayashi, T.; Deguchi, S.; Kishimoto, N. Hyaluronate lyase of a deep-sea Bacillus niacini (2015), Mar. Biotechnol., 17, 277-284 .
[Kasparova 2018] Kasparova, J.; Korecka, L.; Pepeliaev, S.; Bilkova, Z.; Smirnou, D.; Velebny, V.; Ceslova, L. Magnetic macroporous bead cellulose functionalised with recombinant hyaluronan lyase for controllable hyaluronan fragmentation (2018), Process Biochem., 72, 105-111 .
[Yusof 2015] Yusof, H.A.; Desa M, N.M.; Masri, S.N.; Malina, O.; Jamal, F. Hyaluronatelyase production by Streptococcus pneumoniae isolated from patients and carriers (2015), Trop. Biomed., 32, 413-418 .